Organism: Plasmodium falciparum 3D7
Source: Malaria Parasite Metabolic Pathways (MPMP)

Proteins in the map:
- a/b tubulin: PF3D7_0422300 (alpha tubulin 2, transcript expression profile microgametocyte); PF3D7_0903700 (alpha tubulin 1); PF3D7_1008700 (tubulin beta chain); PF3D7_1475700 (tubulin epsilon chain, putative)
- CDK5RAP2: PF3D7_0607600 (spindle assembly abnormal protein 6, putative)
- g-Turc: PF3D7_0613500 (AP-3 complex subunit beta, putative); PF3D7_1138600 (beta-catenin-like protein 1, putative)
- MOZART1: PF3D7_1026400 (cell division cycle protein 20 homolog, putative)
- MSD1 (EC 3.6.5.2): PF3D7_0528800 (nuclear GTP-binding protein, putative)
- NEDD1: PF3D7_0905900 (coatomer subunit beta, putative)
- pericentrin: PF3D7_0414000 (structural maintenance of chromosomes protein 3, putative)
- XMAP215: PF3D7_1339800 (mitotic-spindle organizing protein 1, putative)

This is the pathway Microtubule organization at the centrosome

Category: Genetic Information Processing > Chromosome structure (Mitosis and Chromosome Separation)
